Interferon alpha-4 (gene IFNA4, UniProt P05014, HMDBP14012); also called IFN-alpha-4, Interferon alpha-4B, Interferon alpha-76, Interferon alpha-M1

Organism: Homo sapiens
Specific function: Produced by macrophages, IFN-alpha have antiviral activities. Interferon stimulates the production of two enzymes: a protein kinase and an oligoadenylate synthetase.
Domains: Interferon (PF00143)

Pathways
Autoimmune thyroid disease (map05320); Coronavirus disease - COVID-19 (map05171); Cytokine-cytokine receptor interaction (map04060); Cytosolic DNA-sensing pathway (map04623); Epstein-Barr virus infection (map05169); Hepatitis B (map05161); Hepatitis C (map05160); Herpes simplex virus 1 infection (map05168); Human cytomegalovirus infection (map05163); Human immunodeficiency virus 1 infection (map05170); Human papillomavirus infection (map05165); Influenza A (map05164); JAK-STAT signaling pathway (map04630); Kaposi sarcoma-associated herpesvirus infection (map05167); Lipid and atherosclerosis (map05417); Measles (map05162); Natural killer cell mediated cytotoxicity (map04650); Necroptosis (map04217); NOD-like receptor signaling pathway (map04621); PI3K-Akt signaling pathway (map04151); RIG-I-like receptor signaling pathway (map04622); Toll-like receptor signaling pathway (map04620); Tuberculosis (map05152)

Associated metabolites
Oligoadenylate

Gene Ontology
Biological process: cytokine-mediated signaling pathway; T cell activation involved in immune response; positive regulation of peptidyl-serine phosphorylation of STAT protein; natural killer cell activation involved in immune response; adaptive immune response; B cell proliferation; type I interferon-mediated signaling pathway; defense response to virus; response to exogenous dsRNA; response to virus; humoral immune response; blood coagulation; B cell differentiation
Cellular component: extracellular region; extracellular space
Molecular function: cytokine activity; type I interferon receptor binding

References
PMID 15489334, PMID 15164053, PMID 9425112, PMID 4057246, PMID 6089830, PMID 9335434